Reaction: Nitropyridine metabolite of nifedipine (MNXM1093429) + NADPH (MNXM738702) = nifedipine (MNXM1103904) + NADP(+) (MNXM5)
Not balanced or not checked.
Compounds:
- Nitropyridine metabolite of nifedipine (MNXM1093429; biggM:nfdnpy)
- NADPH (MNXM738702; chebi:57783), C21H26N7O17P3, charge -4, SMILES NC(=O)C1=CN([C@@H]2O[C@H](COP(=O)([O-])OP(=O)([O-])OC[C@H]3O[C@@H](N4C=NC5=C4N=CN=C5N)[C@H](OP(=O)([O-])[O-])[C@@H]3O)[C@@H](O)[C@H]2O)C=CC1
- nifedipine (MNXM1103904; chebi:7565), C17H18N2O6, charge 0, SMILES COC(=O)C1=C(C)NC(C)=C(C(=O)OC)C1C1=C([N+](=O)[O-])C=CC=C1
- NADP(+) (MNXM5; chebi:58349), C21H25N7O17P3, charge -3, SMILES NC(=O)C1=CC=C[N+]([C@@H]2O[C@H](COP(=O)([O-])OP(=O)([O-])OC[C@H]3O[C@@H](N4C=NC5=C4N=CN=C5N)[C@H](OP(=O)([O-])[O-])[C@@H]3O)[C@@H](O)[C@H]2O)=C1

The same reaction in each source database:
- BiGG: H+ + Nicotinamide adenine dinucleotide phosphate - reduced + Nitropyridine metabolite of nifedipine = Nicotinamide adenine dinucleotide phosphate + Nifedipine

Names: Oxidation of nifepine to nitropyridine metabolite in hepatocytes

Source identifiers: BiGG NFDOXDhc
MetaNetX MNXR159779
